Galactose metabolism /// Amino sugar and nucleotide sugar metabolism /// Pentose and glucuronate interconversions /// Starch and sucrose metabolism in an organism that the file does not name
Subsystem of OptFlux repository model iCM925, a genome-scale metabolic model of an organism that the file does not name. It holds 1 reaction and 2 genes.

1. GALU
   g1p + h + utp → ppi + udpg  (cytoplasm)
   Genes: Cbei_4618 or Cbei_1727